Regulated operon: cotA
Organism: Bacillus subtilis 168
Source: DBTBS 4.1

Genes
Genes Synonyms Direction Genome position Function COG ID
cotA pig - 683462..685003 COG2132Q

Operon evidence: Genome analysis
Reference: Genbank AB007638

Promoters

Binding factor Regulation Location Absolute position Binding seq.(cis-element) Experimental evidence
GerE Negative ND ND ND Zheng L, et al. (1992): DB RO
SigK Promoter -42:+6 685033..685080 ATTTTTTGTAACCATCACGTCCTTATTGTCATTAACTATAGTACCAAT Sandman K, et al. (1988): RG DP S1
SpoIIID Negative ND ND ND Halberg R, et al. (1995): RO

Terminator

Terminator sequence Absolute position Position from stop codon Free energy [kcal/mol] Downstream of
ACAAACTTGCCTCTAGCAGGCAAGTTTTTTCTTTATGAA
     >>>>>>>     <<<<<<<
683434..683452
10..28
-11.3
cotA
